# Rnf123 (ring finger protein 123)

Organism: Mus musculus
Source: UbiBrowser, known E3 ligase substrates

E3 family: RING

Substrates (1):
- Cdkn1b (cyclin dependent kinase inhibitor 1B): PMID 22199232
